A mathematical model

Component F6P
  values: F6P = 0.2 mM
  d(F6P)/dtime = V_hk - (V_pfk - V_pfk2)
Component F26P
  values: F26P = 0.001 mM
  d(F26P)/dtime = V_pfk2
Component GAP
  values: GAP = 0.0405 mM
  d(GAP)/dtime = 2 * V_pfk - V_pk
Component PYR
  values: PYR = 0.1 mM
  d(PYR)/dtime = V_pk - (V_op + V_ldh)
Component LAC
  values: LAC = 0.5 mM
  d(LAC)/dtime = 2.25 * V_ldh + V_lac
Component ATP
  values: ATP = 2.402 mM
  d(ATP)/dtime = (2 * V_pk + 15 * V_op + V_ck - (V_hk + V_pfk + V_pfk2 + V_ATPase)) * (1 - dAMP_dATP)^(-1)
Component PCr
  values: PCr = 18.14 mM
  d(PCr)/dtime = -V_ck
Component V_hk
  values: Vmax_hk = 2.5 mM per s, Km_ATP_hk = 0.5 mM, KI_F6P = 0.068 mM
  V_hk = Vmax_hk * ATP / (ATP + Km_ATP_hk) * (1 + (F6P / KI_F6P)^4)^(-1)
Component V_pfk
  values: Vmax_pfk = 3.85 mM per s, Km_ATP_pfk = 0.05 mM, Km_F6P_pfk = 0.18 mM, Km_F26P_pfk = 0.01 mM
  V_pfk = Vmax_pfk * F6P / (F6P + Km_F6P_pfk) * ATP / (ATP + Km_ATP_pfk) * F26P / (F26P + Km_F26P_pfk) * ATP_inh * AMP_act
Component V_pfk2
  values: Vmaxf_pfk2 = 0 mM per s, Vmaxr_pfk2 = 0 mM per s, Km_ATP_pfk2 = 0.05 mM, Km_F6P_pfk2 = 0.01 mM, Km_F26P_pfk2 = 0.0001 mM
  V_pfk2 = Vmaxf_pfk2 * ATP / (ATP + Km_ATP_pfk2) * F6P / (F6P + Km_F6P_pfk2) * AMP_pfk2 - Vmaxr_pfk2 * F26P / (F26P + Km_F26P_pfk2)
Component V_pk
  values: Vmax_pk = 5 mM per s, Km_ADP_pk = 0.005 mM, Km_GAP_pk = 0.4 mM
  V_pk = Vmax_pk * GAP / (GAP + Km_GAP_pk) * ADP / (ADP + Km_ADP_pk) * ATP_inh
Component V_op
  values: Vmax_op = 1 mM per s, Km_ADP_op = 0.005 mM, Km_PYR_op = 0.5 mM
  V_op = Vmax_op * PYR / (PYR + Km_PYR_op) * ADP / (ADP + Km_ADP_op) * 1 / (1 + 0.1 * ATP / ADP)
Component V_ldh
  values: kf_ldh = 0 per s, kr_ldh = 0 per s
  V_ldh = kf_ldh * PYR - kr_ldh * LAC
Component V_ck
  values: kf_ck = 0 per mM s, kr_ck = 0 per mM s
  V_ck = kf_ck * PCr * ADP - kr_ck * Cr * ATP
Component Cr
  values: PCrtot = 20 mM
  Cr = PCrtot - PCr
Component V_ATPase
  values: Vmax_ATPase = 0.9355 mM per s, Km_ATP = 0.5 mM
  V_ATPase = Vmax_ATPase * ATP / (ATP + Km_ATP) * (1 + v_stim)
Component V_lac
  values: Vlac_0 = 0.355 mM per s, K_LAC_eff = 0.71 per s, K_LAC = 0.641
  V_lac = Vlac_0 * (1 + v_stim * K_LAC) - K_LAC_eff * LAC
Component ADP
  ADP = ATP / 2 * (-Q_adk + sqrt(u))
  u = Q_adk^2 + 4 * Q_adk * (ANP / ATP - 1)
Component dAMP_dATP
  dAMP_dATP = -1 + Q_adk / 2 + -0.5 * sqrt(u) + Q_adk * ANP / (ATP * sqrt(u))
Component AMP
  AMP = ANP - (ATP + ADP)
Component ATP_inh
  values: nATP = 0.4, KI_ATP = 1 mM
  ATP_inh = ((1 + nATP * ATP / KI_ATP) / (1 + ATP / KI_ATP))^4
Component AMP_act
  values: nAMP = 0.5, Ka_AMP = 0.05 mM
  AMP_act = ((1 + AMP / Ka_AMP) / (1 + nAMP * AMP / Ka_AMP))^4
Component v_stim
  values: stim = 1, to = 50 s, tend = 200 s, v1_n = 0.5, v2_n = 0, t_n_stim = 2 s
  v_stim = stim * (v1_n + v2_n * (time - to) / t_n_stim * exp(-(time - to) * unitpulseSB / t_n_stim)) * unitpulseSB
  unitpulseSB = {1 if time >= to and time <= to + tend; otherwise 0}
Component model_parameters
  values: ANP = 2.51 mM, Q_adk = 0.92
Component AMP_pfk2
  values: Kamp_pfk2 = 0.005 mM, nh_amp = 2
  AMP_pfk2 = (AMP / Kamp_pfk2)^nh_amp / (1 + (AMP / Kamp_pfk2)^nh_amp)

This is The control systems structures of energy metabolism (CellML model, repository biosimulations/biosimulations-physiome).

Publication: PMID 19828503

This CellML model represents version C of the published model (Table 1.C vOP regulation by ADP/ATP) and runs in both PCEnv and COR to replicate the published results (Figure 2C). The units have been checked and they are consistent. We'd like to thank the original model author Mathieu Cloutier for his time spent curating the CellML model to get it matching the published model.
ABSTRACT: The biochemical regulation of energy metabolism (EM) allows cells to modulate their energetic output depending on available substrates and requirements. To this end, numerous biomolecular mechanisms exist that allow the sensing of the energetic state and corresponding adjustment of enzymatic reaction rates. This regulation is known to induce dynamic systems properties such as oscillations or perfect adaptation. Although the various mechanisms of energy regulation have been studied in detail from many angles at the experimental and theoretical levels, no framework is available for the systematic analysis of EM from a control systems perspective. In this study, we have used principles well known in control to clarify the basic system features that govern EM. The major result is a subdivision of the biomolecular mechanisms of energy regulation in terms of widely used engineering control mechanisms: proportional, integral, derivative control, and structures: feedback, cascade and feed-forward control. Evidence for each mechanism and structure is demonstrated and the implications for systems properties are shown through simulations. As the equivalence between biological systems and control components presented here is generic, it is also hypothesized that our work could eventually have an applicability that is much wider than the focus of the current study.
The original paper reference is cited below:
The control systems structures of energy metabolism, Mathieu Cloutier and Peter Wellstead, 2009, Journal of the Royal Society Interface, DOI: 10.1098/rsif.2009.0371. PubMed ID: 19828503